# KCNMA1
Type: protein
Organism: Homo sapiens
Identifier: Q12791
Protein name: Calcium-activated potassium channel subunit alpha-1

Curated causal relations that act on it:
1. calcium(2+) (small molecule) up-regulates the activity of KCNMA1 by chemical activation.
  Evidence (PMID 31152168; Homo sapiens, neuron): The large-conductance Ca2+- and voltage-activated K+ (BK) channel is a tetramer consisting of four α-subunits encoded by the KCNMA1 gene on chromosome 10q22.3. The BK channel can be allosterically activated by both changes in the membrane voltage (voltage-dependent activation pathway) and intracellular [Ca2+] concentration (calcium-dependent activation pathway)
2. PRKCA (Protein kinase C alpha type) up-regulates KCNMA1 by phosphorylation at Ser1200 (SHSSQSSsKKSSSVH).
  Evidence (PMID 19592459; Homo sapiens): Results showed that mutating s1076 altered the effect of pkc activation on bk(ca) channels in hek-293 cells